A compound

Properties:
  Formula: C45H68N7O17P3S
  Exact mass: 1103.3605
  Mol weight: 1104.05

Reactions:
  (6Z,9Z,12Z,15Z,18Z,21Z)-Tetracosahexaenoyl-CoA + Oxygen <=> this compound + Hydrogen peroxide (R07934, EC 1.3.3.6)
  (3R,6Z,9Z,12Z,15Z,18Z,21Z)-3-Hydroxytetracosahexaenoyl-CoA <=> this compound + H2O (R07935, EC 4.2.1.119)

Pathways:
  Fatty acid metabolism (map01212)

Modules:
  beta-Oxidation, peroxisome, VLCFA (M00861)

Classification:
  Lipids > FA  Fatty acyls > FA07 Fatty esters > FA0705 Fatty acyl CoAs

The compound described above: (2E,6Z,9Z,12Z,15Z,18Z,21Z)-Tetracosaheptaenoyl-CoA
KEGG compound C16374
Also called: (2E,6Z,9Z,12Z,15Z,18Z,21Z)-Tetracosa-2,6,9,12,15,18,21-heptaenoyl-CoA

Cross-references:
  PubChem: 47205682
  ChEBI: 80480
  J-GLOBAL: J2.802.527K
